ZDB-PUB-191202-1
Organism: Danio rerio
Type: Gene Ontology causal activity model

Activities:
1. activity of pola2 [mutant phenotype: PMID 31786062]
   is causally upstream of or within, positive effect (+) step 2 (cell population proliferation) [mutant phenotype: PMID 31786062]

2. cell population proliferation
   occurs in: blastema [PMID 31786062]
   part of: fin regeneration [PMID 31786062]

3. activity of pola2 [mutant phenotype: PMID 31786062]
   is causally upstream of or within, positive effect (+) fin regeneration [mutant phenotype: PMID 31786062]

Gene products: pola2